# SIRT1 (sirtuin 1)

Organism: Homo sapiens
Source: CollecTRI
Content: signed transcription factor to target gene interactions collected from curated and text-mined resources

Activated targets (19):
- ABCB1 (ATP binding cassette subfamily B member 1): SIGNOR, TRRUST; PMID 20713551
- ACAN (aggrecan): SIGNOR, TRRUST; PMID 21337390
- CFLAR (CASP8 and FADD like apoptosis regulator): TRRUST; PMID 22483777
- ESRRG (estrogen related receptor gamma): TRRUST; PMID 19690166
- GADD45G (growth arrest and DNA damage inducible gamma): NTNU curated; PMID 23681230
- HIF1A (hypoxia inducible factor 1 subunit alpha): TRRUST; PMID 22245592
- HSF1 (heat shock transcription factor 1): TRRUST; PMID 19229036, 23349863
- HYOU1 (hypoxia up-regulated 1): SIGNOR, TRRUST; PMID 22564731
- MCL1 (MCL1 apoptosis regulator, BCL2 family member): TRRUST; PMID 22483777
- MEF2C (myocyte enhancer factor 2C): GOA; PMID 25526086
- MYOCD (myocardin): GOA; PMID 25526086
- NBN (nibrin): TRRUST; PMID 18692496
- PDK4 (pyruvate dehydrogenase kinase 4): NTNU curated; PMID 21081708
- PER1 (period circadian regulator 1): TRRUST; PMID 22149272
- PPARGC1A (PPARG coactivator 1 alpha): GOA, Pavlidis2021, SIGNOR; PMID 19553684, 21633182, 23142079
- SOD2 (superoxide dismutase 2): SIGNOR; PMID 20089851
- SRF (serum response factor): GOA; PMID 25526086
- TAGLN (transgelin): GOA; PMID 25526086
- TERT (telomerase reverse transcriptase): GOA, TRRUST; PMID 12837246, 24416313

Repressed targets (30):
- WRN (WRN RecQ like helicase): TRRUST; PMID 17996922
- CTNNB1 (catenin beta 1): TRRUST; PMID 22245592
- TNFRSF10B (TNF receptor superfamily member 10b): TRRUST; PMID 22483777
- NOTCH1 (notch receptor 1): TRRUST; PMID 23028940
- CYP7A1 (cytochrome P450 family 7 subfamily A member 1): NTNU curated; PMID 20375098
- XPC (XPC complex subunit, DNA damage recognition and repair factor): TRRUST; PMID 21149730
- ADAMTS5 (ADAM metallopeptidase with thrombospondin type 1 motif 5): SIGNOR, TRRUST; PMID 21337390
- EZH2 (enhancer of zeste 2 polycomb repressive complex 2 subunit): TRRUST; PMID 21703114
- COL1A2 (collagen type I alpha 2 chain): TRRUST; PMID 23079621
- CCND1 (cyclin D1): TRRUST; PMID 21474819
- EGLN1 (egl-9 family hypoxia inducible factor 1): TRRUST; PMID 22245592
- CDKN1A (cyclin dependent kinase inhibitor 1A): TRRUST; PMID 15130752, 21719763, 23474493
- ICAM1 (intercellular adhesion molecule 1): TRRUST; PMID 23238746
- UCP3 (uncoupling protein 3): Pavlidis2021; PMID 19553684
- TBX3 (T-box transcription factor 3): TRRUST; PMID 20631301
- TP53 (tumor protein p53): TRRUST; PMID 15130752, 15632193, 23661372
- CFH (complement factor H): TRRUST; PMID 17558024
- PAX6 (paired box 6): TRRUST; PMID 20631301
- PPARG (peroxisome proliferator activated receptor gamma): SIGNOR, TRRUST; PMID 15850715, 21633182
- HBE1 (hemoglobin subunit epsilon 1): TRRUST; PMID 22328728
- MYC (MYC proto-oncogene, bHLH transcription factor): TRRUST; PMID 22245592, 22483777
- NQO1 (NAD(P)H quinone dehydrogenase 1): TRRUST; PMID 20623181
- NR0B2 (nuclear receptor subfamily 0 group B member 2): NTNU curated; PMID 20375098
- FOXO3 (forkhead box O3): TRRUST; PMID 17558024, 21841822
- BCL11A (BCL11 transcription factor A): TRRUST; PMID 15639232
- DLL4 (delta like canonical Notch ligand 4): TRRUST; PMID 20631301
- CCAR2 (cell cycle and apoptosis regulator 2): TRRUST; PMID 23892437
- CDH1 (cadherin 1): TRRUST; PMID 21640770, 22249256
- COL10A1 (collagen type X alpha 1 chain): SIGNOR, TRRUST; PMID 21337390
- MMP9 (matrix metallopeptidase 9): TRRUST; PMID 19376817, 21474819

Targets with no sign in the literature, counted as activated by default (14):
- HES5 (hes family bHLH transcription factor 5): IntAct; PMID 25490446
- SIRT1 (sirtuin 1): NTNU curated; PMID 20660480
- SHC1 (SHC adaptor protein 1): TRRUST; PMID 21778425
- LIN28A (lin-28 RNA binding posttranscriptional regulator A): TRRUST; PMID 24631505
- TP73 (tumor protein p73): TRRUST; PMID 19188449
- FOXP3 (forkhead box P3): TRRUST; PMID 21533107
- SELE (selectin E): TRRUST; PMID 21810449
- SREBF1 (sterol regulatory element binding transcription factor 1): NTNU curated; PMID 22984430
- TNF (tumor necrosis factor): TRRUST; PMID 21245135
- HSPA4 (heat shock protein family A (Hsp70) member 4): TRRUST; PMID 23349863
- GLI1 (GLI family zinc finger 1): IntAct; PMID 25490446
- NDRG1 (N-myc downstream regulated 1): TRRUST; PMID 16314423
- IL1B (interleukin 1 beta): TRRUST; PMID 21245135
- HIC1 (HIC ZBTB transcriptional repressor 1): TRRUST; PMID 22510409
